A glycan

[Properties]
- Mass: 1190 (Cer)
- Composition: (Gal)2 (GalNAc)1 (Glc)1 (Kdn)2 (Cer)1
- Class: Glycolipid; Sphingolipid

Name of this glycan: GD1a-KDN
KEGG glycan G04644
Also called: (Gal)2 (GalNAc)1 (Glc)1 (Kdn)2 (Cer)1

[Cross-references]
- CCSD
- GlycomeDB:
- JCGGDB:
